Reaction: umbelliferone [side 1] = umbelliferone [side 2]
Mass and charge balanced. Transport between compartments.

The same reaction in each source database:
- BiGG: Umbelliferone; 7-Hydroxy-2H-1-Benzopyran-2-one [model boundary] = Umbelliferone; 7-Hydroxy-2H-1-Benzopyran-2-one [extracellular]
- BiGG: Umbelliferone; 7-Hydroxy-2H-1-Benzopyran-2-one [cytosol] = Umbelliferone; 7-Hydroxy-2H-1-Benzopyran-2-one [extracellular]
- VMH: umbelliferone [extracellular] => umbelliferone [cytosol]

Names: Hydroxy coumarin exchange; Xenobiotic transport

Source identifiers: BiGG EX_hcoumarin_e, BiGG HCOUMARINte, VMH HCOUMARINte
MetaNetX MNXR100576
